Pathway: L-valine biosynthesis
Organism: Staphylococcus aureus (strain USA300)

Class: Amino-acid biosynthesis

Sub-pathway: L-valine from pyruvate
Step 2 of 4: Ketol-acid reductoisomerase (NADP(+)), gene ilvC (SAUSA300_2009), UniProt Q2FF68, EC 1.1.1.86
  (2R)-2,3-dihydroxy-3-methylbutanoate + NADP(+) = (2S)-2-acetolactate + NADPH + H(+) [RHEA:22068]
  (2R,3R)-2,3-dihydroxy-3-methylpentanoate + NADP(+) = (S)-2-ethyl-2-hydroxy-3-oxobutanoate + NADPH + H(+) [RHEA:13493]
  Cofactors: Mg(2+)
  Function: Involved in the biosynthesis of branched-chain amino acids (BCAA). Catalyzes an alkyl-migration followed by a ketol-acid reduction of (S)-2-acetolactate (S2AL) to yield (R)-2,3-dihydroxy-isovalerate. In the isomerase reaction, S2AL is rearranged via a Mg-dependent methyl migration to produce 3-hydroxy-3-methyl-2-ketobutyrate (HMKB). In the reductase reaction, this 2-ketoacid undergoes a metal-dependent reduction by NADPH to yield (R)-2,3-dihydroxy-isovalerate.
  Evidence for the pathway: by sequence model
Step 3 of 4: Dihydroxy-acid dehydratase, gene ilvD (SAUSA300_2006), UniProt Q2FF71, EC 4.2.1.9
  (2R)-2,3-dihydroxy-3-methylbutanoate => 3-methyl-2-oxobutanoate + H2O [RHEA:24809]
  (2R,3R)-2,3-dihydroxy-3-methylpentanoate => (S)-3-methyl-2-oxopentanoate + H2O [RHEA:27694]
  Cofactors: [2Fe-2S] cluster, Mg(2+)
  Function: Functions in the biosynthesis of branched-chain amino acids. Catalyzes the dehydration of (2R,3R)-2,3-dihydroxy-3-methylpentanoate (2,3-dihydroxy-3-methylvalerate) into 2-oxo-3-methylpentanoate (2-oxo-3-methylvalerate) and of (2R)-2,3-dihydroxy-3-methylbutanoate (2,3-dihydroxyisovalerate) into 2-oxo-3-methylbutanoate (2-oxoisovalerate), the penultimate precursor to L-isoleucine and L-valine, respectively.
  Evidence for the pathway: by sequence model
